Organism: Homo sapiens
Source: iPTMnet

Substrates (acetylation sites) (1):
- TP53 (tumor protein p53): K120 (UniProt); K382 (UniProt); PMID 23431171, 10656795

Enzyme: KAT6A (lysine acetyltransferase 6A)
